A human disease entry

Drugs
* Isoxsuprine hydrochloride

Name of this disease: Arteriosclerosis obliterans
KEGG disease H01626
Category: Cardiovascular disease

Arteriosclerosis obliterans (ASO) is one of the most common peripheral vascular diseases that causes ischemic symptoms of the lower limbs. Symptoms include discomfort, numbness, intermittent claudication, or even gangrene and ulceration. The risk factors of ASO include age, male gender, smoking, hypertension, hyperlipidemia, diabetes mellitus, chronic renal failure, and hyperhomocysteinemia. There are no definitive treatments for ASO. The efficacy of surgical treatment is not satisfactory, and medication is required to maintain the postoperative vascular patency. In order to relieve symptoms such as cold sensation and intermittent claudication, drug therapy such as antiplatelet therapy and vasodilatory drugs are useful in the treatment of some patients with ASO. Adsorption of low-density lipoprotein (LDL) has also been applied for the treatment of ASO. At present, the diagnosis of ASO depends on several clinical tests, such as angiography, estimations of ankle/brachial index (ABI), and pulse-wave velocity (PWV), as well as the measurement of circulating hs-CRP levels. However, these examinations can only be detectable when ASO already developed, and there was no predictable markers for ASO in its earlier stages. Recent studies have reported that some micro RNAs could be serum markers for early-stage ASO.

Parent group
* Chronic arterial occlusive disease

Classification
* Human diseases in ICD-11 classification > 11 Diseases of the circulatory system > Diseases of arteries or arterioles > Chronic arterial occlusive disease > BD40  Atherosclerotic chronic arterial occlusive disease

Cross-references
* ICD-11: BD40
* MeSH: D001162

References
* Horie T et al. Emerging Novel Biomarkers for Arteriosclerosis Obliterans. J Atheroscler Thromb 23:171-2 (2016) doi:10.5551/jat.ED028
* Ren S et al. Prospective study of sarpogrelate hydrochloride on patients with arteriosclerosis obliterans. Ann Thorac Cardiovasc Surg 19:30-4 (2013) doi:10.5761/atcs.oa.12.02061
* He XM et al. Altered Plasma MicroRNAs as Novel Biomarkers for Arteriosclerosis Obliterans. J Atheroscler Thromb 23:196-206 (2016) doi:10.5551/jat.30775
* Mathur P et al. Tocopherols in the Prevention and Treatment of Atherosclerosis and Related Cardiovascular Disease. Clin Cardiol 38:570-6 (2015) doi:10.1002/clc.22422
* Arai T. Long-term effects of beraprost sodium on arteriosclerosis obliterans: a single-center retrospective study of Japanese patients. Adv Ther 30:528-40 (2013) doi:10.1007/s12325-013-0030-7
* Squires H et al. A systematic review and economic evaluation of cilostazol, naftidrofuryl oxalate, pentoxifylline and inositol nicotinate for the treatment of intermittent claudication in people with peripheral arterial disease. Health Technol Assess 15:1-210 (2011) doi:10.3310/hta15400
* Nakamura T et al. Effects of LDL apheresis and vitamin E-modified membrane on carotid atherosclerosis in hemodialyzed patients with arteriosclerosis obliterans. Kidney Blood Press Res 26:185-91 (2003) doi:10.1159/000071884
